MNXR171850: reaction in the MetaNetX namespace

Reaction: 2,4,7,9-tetrahydroxy-6-methyl-8-(2-methylbut-3-en-2-yl)-1-oxo-1H-phenalen-3-ol (MNXM748138) = (2'R)-atrovenetin (MNXM748140)
Mass and charge balanced.
Compounds:
- 2,4,7,9-tetrahydroxy-6-methyl-8-(2-methylbut-3-en-2-yl)-1-oxo-1H-phenalen-3-ol (MNXM748138; chebi:145870), C19H17O6, charge -1, SMILES C=CC(C)(C)C1=C(O)C2=C3C(=C(O)C=C2C)C([O-])=C(O)C(=O)C3=C1O
- (2'R)-atrovenetin (MNXM748140; chebi:145872), C19H17O6, charge -1, SMILES CC1=CC(O)=C2C([O-])=C(O)C(=O)C3=C(O)C4=C(O[C@H](C)C4(C)C)C1=C23

The same reaction in each source database:
- Rhea 62660: 2,4,7,9-tetrahydroxy-6-methyl-8-(2-methylbut-3-en-2-yl)-1-oxo-1H-phenalen-3-ol = (2'R)-atrovenetin
